# CETP (Cholesteryl ester transfer protein, P11597), Homo sapiens

Lipid metabolism enzyme curated in SwissLipids (SLP:000000472). Curated reactions: 4.

1. 1,2,3-tri-(9Z-octadecenoyl)-sn-glycerol => 1,2,3-tri-(9Z-octadecenoyl)-sn-glycerol (RHEA:43353)
2. cholesteryl (9Z-octadecenoate) => cholesteryl (9Z-octadecenoate) (RHEA:43349)
3. 1,2,3-tri-(9Z-octadecenoyl)-glycerol => 1,2,3-tri-(9Z-octadecenoyl)-glycerol (RHEA:43353)
4. cholesteryl (9Z,12Z)-octadecadienoate => cholesteryl (9Z,12Z)-octadecadienoate (RHEA:43357)